Ivermectin (JAN/USP/INN)
KEGG drug D00804
Also called: Sklice (TN); Soolantra (TN); Stromectol (TN)

[Properties]
  Formula: C47H71O14R

[Efficacy]
  Antiparasitic

[Diseases]
  Head lice infestation
  Strongyloidiasis of the intestinal tract
  Onchocerciasis

[Targets]
  glutamate-gated chloride channel

[Metabolism]
  Enzyme: CYP3A4
  Transporter: ABCB1

[Class]
  Metabolizing enzyme substrate
  DG01633  CYP3A/CYP3A4 substrate
  DG02913  CYP3A4 substrate
  Transporter substrate
  DG01665  ABCB1 substrate

[Classification]
  Anatomical Therapeutic Chemical (ATC) classification > D DERMATOLOGICALS > D11 OTHER DERMATOLOGICAL PREPARATIONS > D11A OTHER DERMATOLOGICAL PREPARATIONS > D11AX Other dermatologicals > D11AX22 Ivermectin
  Anatomical Therapeutic Chemical (ATC) classification > P ANTIPARASITIC PRODUCTS, INSECTICIDES AND REPELLENTS > P02 ANTHELMINTICS > P02C ANTINEMATODAL AGENTS > P02CF Avermectines > P02CF01 Ivermectin
  USP drug classification > Antiparasitics > Anthelmintics > Ivermectin
  USP drug classification > Dermatological Agents > Pediculicides/Scabicides > Ivermectin
  Therapeutic category of drugs in Japan > 6  Agents against pathologic organisms and parasites > 64  Parasitics (systemic) > 642  Anthelmintics > 6429  Others
  Drug groups > Metabolizing enzyme substrate > DG01633  CYP3A/CYP3A4 substrate > DG02913  CYP3A4 substrate
  Drug groups > Transporter substrate > DG01665  ABCB1 substrate
  Antimicrobials > Antiparasitics > Antinematodal agents > Avermectines
  New drug approvals in Japan [br08318.html] > Drugs with new active ingredients
  Drug metabolizing enzymes and transporters [br08309.html] > Drug metabolizing enzymes
  Drug metabolizing enzymes and transporters [br08309.html] > Drug transporters
  Rx-to-OTC switch list in the USA [br08315.html]

[Comment]
  Avermectin derivative
  Ivermectin B1a (CAS 70161-11-4) (R = -CH3)
  Ivermectin B1b (CAS 70209-81-3) (R = -H)
  Therapeutic category: 6429
  ATC code: D11AX22 P02CF01
  Product: D00804<JP/US>

[Cross-references]
  CAS: 70288-86-7
  PubChem: 7847869
  NIKKAJI: J529.802D
